MNXR151983: flavanone,NADPH:oxygen oxidoreductase

Reaction: (2R,3R)-dihydroquercetin (MNXM1370060) + H(+) (MNXM1) + O2 (MNXM735438) + NADPH (MNXM738702) = NADP(+) (MNXM5) + (2R,3R)-dihydromyricetin (MNXM733711) + H2O (WATER)
Mass and charge balanced.
EC numbers: 1.14.13.88 (Transferred entry: 1.14.14.81)

The same reaction in each source database:
- ModelSEED rxn02601 (flavanone,NADPH:oxygen oxidoreductase; (+)-taxifolin 5'-hydroxylase; R03639; taxifolin,NADPH:oxygen oxidoreductase): NADPH + O2 + H+ + Taxifolin = H2O + NADP + Ampelopsin
